Valine, leucine and isoleucine biosynthesis in Escherichia coli
Subsystem of Escherichia coli str. B substr. BL21(DE3) (BioModels MODEL2408040002), a genome-scale metabolic model of Escherichia coli. It holds 14 reactions and 17 genes.
The model assigns no subsystems; reactions are grouped by the KEGG pathway of their KEGG reaction, so a group may be only a fragment of its pathway.

1. Dihydroxy-acid dehydratase (2,3-dihydroxy-3-methylpentanoate), EC 4.2.1.9
   (R)-2,3-Dihydroxy-3-methylpentanoate => (S)-3-Methyl-2-oxopentanoate + H2O  (cytosol)
   Genes: ilvD

2. Isoleucine transaminase, EC 2.6.1.42
   2-Oxoglutarate + L-Isoleucine <=> (S)-3-Methyl-2-oxopentanoate + L-Glutamate  (cytosol)
   Genes: ilvE

3. Leucine transaminase (irreversible), EC 2.6.1.42, 2.6.1.6, 2.6.1.67
   4-Methyl-2-oxopentanoate + L-Glutamate => 2-Oxoglutarate + L-Leucine  (cytosol)
   Genes: ilvE or tyrB

4. Valine transaminase, EC 2.6.1.42, 2.6.1.6
   2-Oxoglutarate + L-Valine <=> 3-Methyl-2-oxobutanoate + L-Glutamate  (cytosol)
   Genes: ilvE

5. 2-isopropylmalate synthase, EC 2.3.3.13
   3-Methyl-2-oxobutanoate + Acetyl-CoA + H2O => 3-Carboxy-3-hydroxy-4-methylpentanoate + Coenzyme A + H+  (cytosol)
   Genes: leuA

6. 2-isopropylmalate hydratase, EC 4.2.1.33
   2-Isopropylmaleate + H2O <=> 3-Carboxy-3-hydroxy-4-methylpentanoate  (cytosol)
   Genes: leuD and leuC

7. Valine-pyruvate aminotransferase, EC 2.6.1.66
   3-Methyl-2-oxobutanoate + L-Alanine <=> Pyruvate + L-Valine  (cytosol)
   Genes: avtA

8. 2-aceto-2-hydroxybutanoate synthase, EC 2.2.1.6
   2-Oxobutanoate + H+ + Pyruvate => (S)-2-Aceto-2-hydroxybutanoate + CO2  (cytosol)
   Genes: (ilvN and ilvB) or (ilvI and ilvH) or (ECD_03646 and ECD_03647)

9. Acetolactate synthase, EC 2.2.1.6
   H+ + 2 Pyruvate => (S)-2-Acetolactate + CO2  (cytosol)
   Genes: (ilvN and ilvB) or (ilvI and ilvH) or (ECD_03646 and ECD_03647)

10. 3-isopropylmalate dehydrogenase, EC 1.1.1.85
   3-Carboxy-2-hydroxy-4-methylpentanoate + Nicotinamide adenine dinucleotide => 3-Carboxy-4-methyl-2-oxopentanoate + H+ + Nicotinamide adenine dinucleotide - reduced  (cytosol)
   Genes: leuB or dmlA

11. 2-Oxo-4-methyl-3-carboxypentanoate decarboxylation, EC 1.1.1.85
   3-Carboxy-4-methyl-2-oxopentanoate + H+ => 4-Methyl-2-oxopentanoate + CO2  (cytosol)
   Genes: none (spontaneous)

12. Dihydroxy-acid dehydratase (2,3-dihydroxy-3-methylbutanoate), EC 4.2.1.9
   (R)-2,3-Dihydroxy-3-methylbutanoate => 3-Methyl-2-oxobutanoate + H2O  (cytosol)
   Genes: ilvD

13. 3-isopropylmalate dehydratase, EC 4.2.1.33
   3-Carboxy-2-hydroxy-4-methylpentanoate <=> 2-Isopropylmaleate + H2O  (cytosol)
   Genes: leuD and leuC

14. L-threonine deaminase, EC 4.3.1.19
   L-Threonine => 2-Oxobutanoate + Ammonium  (cytosol)
   Genes: ilvA or tdcB

Genes: ilvE, tyrB, leuD, leuC, ilvN, ilvB, ilvI, ilvH, ECD_03646, ECD_03647, ilvD, leuB, dmlA, leuA, ilvA, tdcB, avtA